dma1
Schizosaccharomyces pombe, Gene Ontology annotations (PomBase)

Regulator gene: SPAC17G8.10c, mitotic spindle checkpoint ubiquitin ligase Dma1

Targets (3):
- sid4 (SPBC244.01c), SIN component scaffold protein Sid4: target of ubiquitin protein ligase activity, direct assay, during or as part of mitotic metaphase, negative regulation of septation initiation signaling, PMID 21131906; target of ubiquitin protein ligase activity, direct assay, PMID 22669973; target of ubiquitin protein ligase activity, experiment, PMID 34674264
- dma1 (SPAC17G8.10c), mitotic spindle checkpoint ubiquitin ligase Dma1: target of ubiquitin protein ligase activity, direct assay, PMID 22809626; target of ubiquitin protein ligase activity, direct assay, during or as part of deactivation of mitotic spindle assembly checkpoint, PMID 29975113; target of ubiquitin protein ligase activity, direct assay, PMID 34674264
- tip1 (SPAC3C7.12), CLIP170 family protein Tip1: target of ubiquitin protein ligase activity, experiment, during or as part of DNA replication checkpoint signaling, DNA damage response, negative regulation of bipolar cell growth, PMID 36138017
